Left side:
- L-phenylalanyl-tRNA(Phe): GENERIC:9699; reactive part 3'-(L-phenylalanyl)adenylyl group (CHEBI:78531)
- acetyl-CoA [acetyl-CoA(4−)]: CHEBI:57288; formula C23H34N7O17P3S, charge -4; SMILES CC(=O)SCCNC(=O)CCNC(=O)[C@H](O)C(C)(C)COP(=O)([O-])OP(=O)([O-])OC[C@H]1O[C@@H](n2cnc3c(N)ncnc32)[C@H](O)[C@@H]1OP(=O)([O-])[O-]
Right side:
- N-acetyl-L-phenylalanyl-tRNA(Phe): GENERIC:19807; reactive part 3'-(N-acetyl-L-phenylalanyl)adenylyl residue (CHEBI:232073)
- CoA [coenzyme A(4−)]: CHEBI:57287; formula C21H32N7O16P3S, charge -4; SMILES CC(C)(COP(=O)([O-])OP(=O)([O-])OC[C@H]1O[C@@H](n2cnc3c(N)ncnc32)[C@H](O)[C@@H]1OP(=O)([O-])[O-])[C@@H](O)C(=O)NCCC(=O)NCCS
Reaction SMILES (left to right): *P(=O)([O-])OC[C@H]1O[C@@H](N2C=NC3=C2N=CN=C3N)[C@H](O)[C@@H]1OC(=O)[C@@H](N)CC1=CC=CC=C1.CC(=O)SCCNC(=O)CCNC(=O)[C@H](O)C(C)(C)COP(=O)([O-])OP(=O)([O-])OC[C@H]1O[C@@H](N2C=NC3=C2N=CN=C3N)[C@H](O)[C@@H]1OP(=O)([O-])[O-]>>*P(=O)([O-])OC[C@H]1O[C@@H](N2C=NC3=C2N=CN=C3N)[C@H](O)[C@@H]1OC(=O)[C@H](CC1=CC=CC=C1)NC(C)=O.CC(C)(COP(=O)([O-])OP(=O)([O-])OC[C@H]1O[C@@H](N2C=NC3=C2N=CN=C3N)[C@H](O)[C@@H]1OP(=O)([O-])[O-])[C@@H](O)C(=O)NCCC(=O)NCCS
Status: approved, chemically balanced.

Literature: PMID:29777131

These participants make up RHEA:82079: L-phenylalanyl-tRNA(Phe) + acetyl-CoA = N-acetyl-L-phenylalanyl-tRNA(Phe) + CoA
Specific form of: L-alpha-aminoacyl-tRNA + acetyl-CoA = N-acetyl-L-alpha-aminoacyl-tRNA + CoA + H(+) (RHEA:82059)
